Protein: FGF1 (fibroblast growth factor 1)
Organism: Homo sapiens
Source: PhosphoSitePlus regulatory sites
Protein type: Cell development/differentiation; Cytokine; Motility/polarity/chemotaxis
UniProt: P05230

Modified sites with a known effect (1):
- S131 phosphorylation: VGLKKNGsCKRGPRT | domain FGF | function: intracellular localization | process: apoptosis, altered; apoptosis, induced; signaling pathway regulation | note: inhibits p53-dependent anti-apoptotic activity; nuclear export; Inhibits FGF1 anti-apoptotic activity.; S131R mutation shows reduction in mitogenic stimulation, increase in ?broblast growth factor receptor-1c activation, and prolonged duration of glucose lowering in ob/ob hyperglycemic mice. | PMID 24595027; 26844696; 27773526; 29048426
